L-valine degradation in Mycobacterium bovis (strain ATCC BAA-935 / AF2122/97)

Class: Amino-acid degradation

Member: Probable 3-hydroxyisobutyrate dehydrogenase, gene mmsB (BQ2027_MB0773C), UniProt P63936, EC 1.1.1.31
  3-hydroxy-2-methylpropanoate + NAD(+) = 2-methyl-3-oxopropanoate + NADH + H(+) [RHEA:17681]
